Automatic matches of the figure's words to Homo sapiens gene names (unchecked): CASP12, PRKCZ, PRKCB, PRKD3, CASP1, BCL2L1, CASP14, PRKCA, GAPDH, CASP9, PRKCE, PARP1, PRKCD, CASP8, PRKCQ, CASP2, CASP10, CASP5, PRKCG, PRKCH, CASP6, PRKCI, BCL2, CASP7, CASP3, CASP4

Caption: The mechanisms of action of neuroprotective agents that are in clinical trials. Rasagiline shows neuroprotective properties by suppressing mitochondrial apoptosis stopping the mitochondrial permeability transition pore (MPT) opening by inhibiting caspase-3, nuclear poly [ADP-ribose] polymerase 1 (PARP-1) activation, stopping the translocation of glyceraldehyde-3-phosphate dehydrogenase (GAPDH), and halting nucleosomal DNA fragmentation. Rasagiline increases the expression of the anti-apoptotic proteins B-cell lymphoma 2 (Bcl-2) and B-cell lymphoma-extra large (Bcl-xL) through the protein kinase C (PKC) pathway, in addition to down-regulating the pro-apoptotic Bcl-2-associated death promoter (Bad) and Bcl-2-associated X protein (Bax). Minocycline inhibits the inflammatory response to prevent cell death and it chealates metals. Creatine inhibits activation of the MPT and represses iron (Fe2+) accumulation.
Paper: The Promise of Neuroprotective Agents in Parkinson’s Disease. Stacey E. Seidl, et al. Front Neurol. 2011;2:68. PMC3221408, F1
Pathway figure: Mechanisms of action of neuroprotective agents that are in clinical trials
